Perchlorate (anaerobic) degradation pathway (EAWAG Biocatalysis/Biodegradation Database)

Perchlorate is a hazardous industrial pollutant that does not occur naturally. Perchlorate consists of an atom of chlorine surrounded by four atoms of oxygen. It occurs as ammonium, potassium, magnesium or sodium salts. These perchlorate salts bind weakly to soil particles and are not significantly broken down in the environment (EPA, 1998). In water, however, perchlorate salts are extremely soluble and highly mobile, migrating faster and farther than many other water contaminants. Together, these properties make perchlorate a particularly persistent and problematic pollutant once it contaminates groundwater.
Perchlorate salts are used in a variety of products as diverse as electronic tubes, car air bags, leather tanning and fireworks. Perchlorate's main use is as an explosive propellant: Ninety percent of the perchlorate produced goes into solid rocket fuel for Air Force missiles and the NASA space shuttle.
Perchlorate impairs normal thyroid function because it is taken up preferentially by the thyroid gland in place of iodide. The thyroid gland is therefore deprived of iodide, a necessary nutrient which it is designed to concentrate; and without iodine, thyroid hormone is inactive. As a result, perchlorate can disrupt the delicate balance of hormone levels in the body which are crucial for healthy metabolism, growth and development.
Perchlorate-reducing bacteria use perchlorate ion as a terminal electron acceptor during the anaerobic oxidation of acetate (Coates et al., 1999). Molybdenum is required as a cofactor.
The overall stoichiometry of the pathway shown here is: CH3COO- + ClO4- -------> 2HCO3- + H+ + Cl-
It is shown here as three discrete steps. However Dr. Coates states (personal communication, 2004) that presently:
The perchlorate reductase and chlorate reductase enzymes are not consecutive in any organism. Some organisms reduce chlorate to chlorite using the chlorate reductase while some (the majority) reduce perchlorate to chlorite using the perchlorate reductase. It is unknown whether or not chlorate is produced as a transient intermediate in this reductive step.

Reactions in order from the starting compound:
1. Perchlorate + 2e- + 2H+ => Chlorate + H2O; catalysed by perchlorate reductase (EC 1.97.1.-); reference: Kengen SW, Rikken GB, Hagen WR, van Ginkel CG, Stams AJ. J Bacteriol (1999) 181(21): 6706-11.
2. Chlorate + 2e- + 2H+ => Chlorite + H2O; catalysed by chlorate reductase (EC 1.97.1.1); reference: Bender KS, O'Connor SM, Chakraborty R, Coates JD, Achenbach LA. Appl Environ Microbiol (2002) 68(10): 4820-6.
3. Chlorite => Chloride + O2; catalysed by chlorite dismutase (EC 1.13.11.49); reference: Hagedoorn PL, De Geus DC, Hagen WR. Eur J Biochem (2002) 269(19): 4905-11.

Text map:
                                       Perchlorate
				   Dechlorosoma suillum
                                            |
                                            | perchlorate
                                            | reductase
                                            |
                                            v
                                        Chlorate
                                            |
                                            | chlorate
                                            | reductase
                                            |
                                            v
                                        Chlorite
                                            |
                                            | chlorite
                                            | dismutase
                                            |
                                            v
		  	                Chloride